tauroursodeoxycholate + 3'-phosphoadenylyl sulfate = tauroursodeoxycholate 3-sulfate + adenosine 3',5'-bisphosphate + H(+)
Rhea reaction RHEA:85727

Participants:
- tauroursodeoxycholate: CHEBI:132028; formula C26H44NO6S, charge -1; SMILES C[C@H](CCC(=O)NCCS(=O)(=O)[O-])[C@H]1CC[C@H]2[C@@H]3[C@@H](O)C[C@@H]4C[C@H](O)CC[C@]4(C)[C@H]3CC[C@]12C
- 3'-phosphoadenylyl sulfate [3'-phosphonato-5'-adenylyl sulfate(4−)]: CHEBI:58339; formula C10H11N5O13P2S, charge -4; SMILES Nc1ncnc2c1ncn2[C@@H]1O[C@H](COP(=O)([O-])OS(=O)(=O)[O-])[C@@H](OP(=O)([O-])[O-])[C@H]1O
- tauroursodeoxycholate 3-sulfate [tauroursodeoxycholate 3-sulfate(2−)]: CHEBI:234530; formula C26H43NO9S2, charge -2; SMILES C[C@H](CCC(=O)NCCS(=O)(=O)[O-])[C@H]1CC[C@H]2[C@@H]3[C@@H](O)C[C@@H]4C[C@H](OS(=O)(=O)[O-])CC[C@]4(C)[C@H]3CC[C@]12C
- adenosine 3',5'-bisphosphate [adenosine 3',5'-bismonophosphate(4−)]: CHEBI:58343; formula C10H11N5O10P2, charge -4; SMILES Nc1ncnc2c1ncn2[C@@H]1O[C@H](COP(=O)([O-])[O-])[C@@H](OP(=O)([O-])[O-])[C@H]1O
- H(+) [hydron]: CHEBI:15378; formula H, charge 1; SMILES [H+]
Reaction SMILES (left to right): [H][C@@]12C[C@H](O)CC[C@]1(C)[C@@]1([H])CC[C@@]3(C)[C@@]([H])(CC[C@]3([H])[C@H](C)CCC(=O)NCCS(=O)(=O)[O-])[C@]1([H])[C@@H](O)C2.NC1=NC=NC2=C1N=CN2[C@@H]1O[C@H](COP(=O)([O-])OS(=O)(=O)[O-])[C@@H](OP(=O)([O-])[O-])[C@H]1O>>[H][C@@]12C[C@H](OS(=O)(=O)[O-])CC[C@]1(C)[C@@]1([H])CC[C@@]3(C)[C@@]([H])(CC[C@]3([H])[C@H](C)CCC(=O)NCCS(=O)(=O)[O-])[C@]1([H])[C@@H](O)C2.NC1=NC=NC2=C1N=CN2[C@@H]1O[C@H](COP(=O)([O-])[O-])[C@@H](OP(=O)([O-])[O-])[C@H]1O.[H+]
Status: approved, chemically balanced.

Enzymes curated in Swiss-Prot (4 proteins, 4 organisms):
- Homo sapiens (Human): SULT2A1, Sulfotransferase 2A1 (Q06520; physiological direction left-to-right; experimental; PMID:20102295)
- Macaca fascicularis (Crab-eating macaque) (Cynomolgus monkey): SULT2A1, Sulfotransferase 2A1 (P52842; physiological direction left-to-right; by similarity)
- Mus musculus (Mouse): Sult2a1, Sulfotransferase 2A1 (P52843; physiological direction left-to-right; by similarity)
- Rattus norvegicus (Rat): Sult2a1, Sulfotransferase 2A1 (P15709; physiological direction left-to-right; by similarity)

Literature: PMID:20102295
